Stfa1 (MGI:MGI:106198)
GO-CAM causal activity model. Organism: Mus musculus.

Annotated activities:
- Stfa1 has endopeptidase inhibitor activity [PMID 16831429]
- Stfa1 acts causally upstream of or within negative regulation of endopeptidase activity [PMID 16831429]
Other statements:
- Stfa1 (located in cytoplasm) [PMID 7943179]